Metabolic pathways (part 15 of 40)
KEGG reference pathway map01100

Menaquinone biosynthesis, futalosine pathway (module M00930):
Step 5: Dehypoxanthine futalosine <=> Cyclic dehypoxanthine futalosine. Reaction R08588: Dehypoxanthine futalosine + S-Adenosyl-L-methionine <=> Cyclic dehypoxanthine futalosine + 5'-Deoxyadenosine + L-Methionine [EC 1.21.98.1]. Catalysed by cyclic dehypoxanthinyl futalosine synthase (mqnC, K11784).
Step 6: Cyclic dehypoxanthine futalosine <=> 1,4-Dihydroxy-6-naphthoate. Reaction R08589: Cyclic dehypoxanthine futalosine <=> 1,4-Dihydroxy-6-naphthoate + Glycerone [EC 4.1.99.29, 1.14.-.-]. Catalysed by 5,8-dihydroxy-2-naphthoate synthase (mqnD, K11785).

Fumigaclavine biosynthesis, chanoclavine-I aldehyde => fumigaclavine C (module M00964):
Step 1: Chanoclavine-I aldehyde <=> Dihydrochanoclavine-I aldehyde. Reaction R12090: Dihydrochanoclavine-I aldehyde + NADP+ <=> Chanoclavine-I aldehyde + NADPH + H+ [EC 1.3.1.100]. Catalysed by chanoclavine-I aldehyde reductase (FGAOX3, K19182).
Step 2: Dihydrochanoclavine-I aldehyde => 6,8-Dimethyl-6,7-didehydroergoline. Reaction R12091: Dihydrochanoclavine-I aldehyde + H+ <=> 6,8-Dimethyl-6,7-didehydroergoline + H2O. Non-enzymatic.
Step 3: 6,8-Dimethyl-6,7-didehydroergoline <=> Festuclavine. Reaction R10163: Festuclavine + NAD+ <=> 6,8-Dimethyl-6,7-didehydroergoline + NADH + H+ [EC 1.5.1.44]. Catalysed by festuclavine dehydrogenase (FGAFS, K19183).
Step 4: Reaction R12093: Festuclavine <=> Fumigaclavine B.
Step 5: Fumigaclavine B <=> Fumigaclavine A. Reaction R10200: Acetyl-CoA + Fumigaclavine B <=> CoA + Fumigaclavine A [EC 2.3.1.205]. Catalysed by fumigaclavine B O-acetyltransferase (FGAAT, K19184).
Step 6: Fumigaclavine A <=> Fumigaclavine C. Reaction R10201: Fumigaclavine A + Dimethylallyl diphosphate <=> Fumigaclavine C + Diphosphate [EC 2.5.1.100]. Catalysed by fumigaclavine A dimethylallyltransferase (FGAPT1, K14135).

UDP-MurNAc biosynthesis, Fru-6P => UDP-MurNAc (module M00995):
Step 1: D-Fructose 6-phosphate <=> D-Glucosamine 6-phosphate. Reaction R00768: L-Glutamine + D-Fructose 6-phosphate <=> L-Glutamate + D-Glucosamine 6-phosphate [EC 2.6.1.16]. Catalysed by glutamine---fructose-6-phosphate transaminase (isomerizing) (glmS, GFPT, K00820).
Step 2: D-Glucosamine 6-phosphate <=> alpha-D-Glucosamine 1-phosphate. Reaction R02060: alpha-D-Glucosamine 1-phosphate <=> D-Glucosamine 6-phosphate [EC 5.4.2.10]. Catalysed by phosphoglucosamine mutase (glmM, K03431); phosphogalactosamine/phosphoglucosamine mutase (K28126).
Step 3: alpha-D-Glucosamine 1-phosphate <=> N-Acetyl-alpha-D-glucosamine 1-phosphate. Reaction R05332: Acetyl-CoA + alpha-D-Glucosamine 1-phosphate <=> CoA + N-Acetyl-alpha-D-glucosamine 1-phosphate [EC 2.3.1.157]. Catalysed by bifunctional UDP-N-acetylglucosamine pyrophosphorylase / glucosamine-1-phosphate N-acetyltransferase (glmU, K04042); UDP-N-acetylglucosamine diphosphorylase / glucose-1-phosphate thymidylyltransferase / UDP-N-acetylgalactosamine diphosphorylase / glucosamine-1-phosphate N-acetyltransferase / galactosamine-1-phosphate N-acetyltransferase (K23144); glucosamine-1-phosphate N-acetyltransferase (glmU, K28192).
Step 4: N-Acetyl-alpha-D-glucosamine 1-phosphate <=> UDP-N-acetyl-alpha-D-glucosamine. Reaction R00416: UTP + N-Acetyl-alpha-D-glucosamine 1-phosphate <=> Diphosphate + UDP-N-acetyl-alpha-D-glucosamine [EC 2.7.7.23]. Catalysed by UDP-N-acetylglucosamine/UDP-N-acetylgalactosamine diphosphorylase (UAP1, K00972); bifunctional UDP-N-acetylglucosamine pyrophosphorylase / glucosamine-1-phosphate N-acetyltransferase (glmU, K04042); UDP-N-acetylglucosamine pyrophosphorylase (glmU, K11528); UDP-N-acetylglucosamine diphosphorylase / glucose-1-phosphate thymidylyltransferase / UDP-N-acetylgalactosamine diphosphorylase / glucosamine-1-phosphate N-acetyltransferase / galactosamine-1-phosphate N-acetyltransferase (K23144).
Step 5: UDP-N-acetyl-alpha-D-glucosamine <=> UDP-N-acetyl-3-(1-carboxyvinyl)-D-glucosamine. Reaction R00660: Phosphoenolpyruvate + UDP-N-acetyl-alpha-D-glucosamine <=> UDP-N-acetyl-3-(1-carboxyvinyl)-D-glucosamine + Orthophosphate [EC 2.5.1.7]. Catalysed by UDP-N-acetylglucosamine 1-carboxyvinyltransferase (murA, K00790).
Step 6: UDP-N-acetyl-3-(1-carboxyvinyl)-D-glucosamine <=> UDP-N-acetylmuramate. Reaction R03191: UDP-N-acetylmuramate + NAD+ <=> UDP-N-acetyl-3-(1-carboxyvinyl)-D-glucosamine + NADH + H+ [EC 1.3.1.98]. Catalysed by UDP-N-acetylmuramate dehydrogenase (murB, K00075). Alternatively: Reaction R03192: UDP-N-acetylmuramate + NADP+ <=> UDP-N-acetyl-3-(1-carboxyvinyl)-D-glucosamine + NADPH + H+ [EC 1.3.1.98]. Catalysed by UDP-N-acetylmuramate dehydrogenase (murB, K00075).

Bacterioruberin biosynthesis, archaea, lycopene => bacterioruberin (module M01041):
Step 1: Lycopene <=> Dihydroisopentenyldehydrorhodopin. Reaction R12285: Dimethylallyl diphosphate + Lycopene + H2O <=> Dihydroisopentenyldehydrorhodopin + Diphosphate [EC 2.5.1.150]. Catalysed by lycopene elongase/hydratase (dihydrobisanhydrobacterioruberin-forming) (lyeJ, K20616).
Step 2: Dihydroisopentenyldehydrorhodopin <=> Isopentenyldehydrorhodopin. Reaction R12708: Dihydroisopentenyldehydrorhodopin + Acceptor <=> Isopentenyldehydrorhodopin + Reduced acceptor [EC 1.3.99.37]. Catalysed by 1-hydroxy-2-isopentenylcarotenoid 3,4-desaturase (crtD, K20611).
Step 3: Isopentenyldehydrorhodopin <=> Dihydrobisanhydrobacterioruberin. Reaction R12286: Dimethylallyl diphosphate + Isopentenyldehydrorhodopin + H2O <=> Dihydrobisanhydrobacterioruberin + Diphosphate [EC 2.5.1.150]. Catalysed by lycopene elongase/hydratase (dihydrobisanhydrobacterioruberin-forming) (lyeJ, K20616).
Step 4: Dihydrobisanhydrobacterioruberin <=> Bisanhydrobacterioruberin. Reaction R12709: Dihydrobisanhydrobacterioruberin + Acceptor <=> Bisanhydrobacterioruberin + Reduced acceptor [EC 1.3.99.37]. Catalysed by 1-hydroxy-2-isopentenylcarotenoid 3,4-desaturase (crtD, K20611).
Step 5: Bisanhydrobacterioruberin <=> Monoanhydrobacterioruberin. Reaction R12712: Monoanhydrobacterioruberin <=> Bisanhydrobacterioruberin + H2O [EC 4.2.1.161]. Catalysed by bisanhydrobacterioruberin hydratase (cruF, K08977).
Step 6: Monoanhydrobacterioruberin <=> Bacterioruberin. Reaction R12711: Bacterioruberin <=> Monoanhydrobacterioruberin + H2O [EC 4.2.1.161]. Catalysed by bisanhydrobacterioruberin hydratase (cruF, K08977).

Spirilloxanthin biosynthesis, bacteria, lycopene => spirilloxanthin (module M01039):
Step 1: Lycopene <=> 1-Hydroxy-1,2-dihydrolycopene. Reaction R07519: Lycopene + H2O <=> 1-Hydroxy-1,2-dihydrolycopene [EC 4.2.1.131]. Catalysed by carotenoid 1,2-hydratase (crtC, K09844).
Step 2: 1-Hydroxy-1,2-dihydrolycopene <=> 3,4-Dehydrorhodopin. Reaction R07520: 1-Hydroxy-1,2-dihydrolycopene + Acceptor <=> 3,4-Dehydrorhodopin + Reduced acceptor [EC 1.3.99.27]. Catalysed by 1-hydroxycarotenoid 3,4-desaturase (crtD, K09845).
Step 3: 3,4-Dehydrorhodopin <=> Anhydrorhodovibrin. Reaction R07521: 3,4-Dehydrorhodopin + S-Adenosyl-L-methionine <=> Anhydrorhodovibrin + S-Adenosyl-L-homocysteine [EC 2.1.1.210]. Catalysed by demethylspheroidene O-methyltransferase (crtF, K09846).
Step 4: Anhydrorhodovibrin <=> Rhodovibrin. Reaction R07522: Anhydrorhodovibrin + H2O <=> Rhodovibrin [EC 4.2.1.131]. Catalysed by carotenoid 1,2-hydratase (crtC, K09844).
Step 5: Reaction R07523: Rhodovibrin <=> Hydroxyspirilloxanthin [EC 1.3.99.27]. Catalysed by 1-hydroxycarotenoid 3,4-desaturase (crtD, K09845).
Step 6: Hydroxyspirilloxanthin <=> Spirilloxanthin. Reaction R07524: Hydroxyspirilloxanthin + S-Adenosyl-L-methionine <=> Spirilloxanthin + S-Adenosyl-L-homocysteine [EC 2.1.1.210]. Catalysed by demethylspheroidene O-methyltransferase (crtF, K09846).

Sulfoquinovose degradation, sulfoglycolytic Entner-Doudoroff pathway, sulfoquinovose => (S)-3-sulfolactate (module M01050):
Step 1: 6-Sulfo-alpha-D-quinovose <=> 6-Deoxy-6-sulfo-D-glucono-1,5-lactone. Reaction R13567: 6-Sulfo-alpha-D-quinovose + NAD+ <=> 6-Deoxy-6-sulfo-D-glucono-1,5-lactone + NADH + H+ [EC 1.1.1.390]. Catalysed by sulfoquinovose 1-dehydrogenase (K28631).
Step 2: New starting compound: 6-Sulfo-beta-D-quinovose <=> 6-Deoxy-6-sulfo-D-glucono-1,5-lactone. Reaction R13568: 6-Sulfo-beta-D-quinovose + NAD+ <=> 6-Deoxy-6-sulfo-D-glucono-1,5-lactone + NADH + H+ [EC 1.1.1.390]. Catalysed by sulfoquinovose 1-dehydrogenase (K28631).
Step 3: 6-Deoxy-6-sulfo-D-glucono-1,5-lactone <=> 6-Deoxy-6-sulfo-D-gluconate. Reaction R11242: 6-Deoxy-6-sulfo-D-glucono-1,5-lactone + H2O <=> 6-Deoxy-6-sulfo-D-gluconate [EC 3.1.1.99]. Catalysed by 6-deoxy-6-sulfogluconolactonase (K28632).
Step 4: 6-Deoxy-6-sulfo-D-gluconate <=> 2-Dehydro-3,6-dideoxy-6-sulfo-D-gluconate. Reaction R11214: 6-Deoxy-6-sulfo-D-gluconate <=> 2-Dehydro-3,6-dideoxy-6-sulfo-D-gluconate + H2O [EC 4.2.1.162]. Catalysed by 6-deoxy-6-sulfo-D-gluconate dehydratase (K28633).
Step 5: 2-Dehydro-3,6-dideoxy-6-sulfo-D-gluconate <=> (2S)-3-Sulfolactaldehyde. Reaction R11213: 2-Dehydro-3,6-dideoxy-6-sulfo-D-gluconate <=> (2S)-3-Sulfolactaldehyde + Pyruvate [EC 4.1.2.58]. Catalysed by 2-dehydro-3,6-dideoxy-6-sulfogluconate aldolase (K28634).
Step 6: (2S)-3-Sulfolactaldehyde <=> (S)-3-Sulfolactate. Reaction R11678: (2S)-3-Sulfolactaldehyde + NADP+ + H2O <=> (S)-3-Sulfolactate + NADPH + H+ [EC 1.2.1.97]. Catalysed by 3-sulfolactaldehyde dehydrogenase (K28635).

Ornithine-ammonia cycle (module M00978):
Step 1: Ammonia <=> L-Glutamine. Reaction R00253: ATP + L-Glutamate + Ammonia <=> ADP + Orthophosphate + L-Glutamine [EC 6.3.1.2]. Catalysed by glutamine synthetase (glnA, GLUL, K01915).
Step 2: L-Glutamine <=> Carbamoyl phosphate. Reaction R00575 (carbamoyl-phosphate synthase, carB, carA, CAD, URA2), as in step 1 of module M00051.
Step 3: Carbamoyl phosphate <=> L-Citrulline. Reaction R01398: Carbamoyl phosphate + L-Ornithine <=> Orthophosphate + L-Citrulline [EC 2.1.3.3]. Catalysed by ornithine carbamoyltransferase (OTC, argF, K00611).
Step 4: L-Citrulline <=> N-(L-Arginino)succinate. Reaction R01954 (argG), as in step 7 of module M00845.
Step 5: N-(L-Arginino)succinate <=> L-Arginine. Reaction R01086 (argH, argHA), as in step 8 of module M00845.
Step 6: L-Arginine <=> CO2 + Ammonia. Reaction R13308: L-Arginine + 2 H2O <=> L-Ornithine + CO2 + 2 Ammonia [EC 3.5.3.27]. Catalysed by arginine dihydrolase (argZ, K27545); arginine dihydrolase / ornithine cyclodeaminase (argZ, K27542).

CMP-Pse5Ac7Ac biosynthesis, UDP-GlcNAc => CMP-Pse5Ac7Ac (module M01007):
Step 1: UDP-N-acetyl-alpha-D-glucosamine <=> UDP-2-acetamido-2,6-dideoxy-beta-L-arabino-hexos-4-ulose. Reaction R09697 (pseB, elg1), as in step 1 of module M01008.
Step 2: UDP-2-acetamido-2,6-dideoxy-beta-L-arabino-hexos-4-ulose <=> UDP-4-amino-4,6-dideoxy-N-acetyl-beta-L-altrosamine. Reaction R09825: UDP-4-amino-4,6-dideoxy-N-acetyl-beta-L-altrosamine + 2-Oxoglutarate <=> UDP-2-acetamido-2,6-dideoxy-beta-L-arabino-hexos-4-ulose + L-Glutamate [EC 2.6.1.92]. Catalysed by UDP-4-amino-4,6-dideoxy-L-N-acetyl-beta-L-altrosamine transaminase (pseC, K15895).
Step 3: UDP-4-amino-4,6-dideoxy-N-acetyl-beta-L-altrosamine <=> UDP-2,4-bis(acetamido)-2,4,6-trideoxy-beta-L-altropyranose. Reaction R09842: UDP-4-amino-4,6-dideoxy-N-acetyl-beta-L-altrosamine + Acetyl-CoA <=> UDP-2,4-bis(acetamido)-2,4,6-trideoxy-beta-L-altropyranose + CoA [EC 2.3.1.202]. Catalysed by UDP-4-amino-4,6-dideoxy-N-acetyl-beta-L-altrosamine N-acetyltransferase (pseH, K15896).
Step 4: UDP-2,4-bis(acetamido)-2,4,6-trideoxy-beta-L-altropyranose <=> 2,4-Bis(acetamido)-2,4,6-trideoxy-beta-L-altropyranose. Reaction R09834: UDP-2,4-bis(acetamido)-2,4,6-trideoxy-beta-L-altropyranose + H2O <=> 2,4-Bis(acetamido)-2,4,6-trideoxy-beta-L-altropyranose + UDP [EC 3.6.1.57]. Catalysed by UDP-2,4-diacetamido-2,4,6-trideoxy-beta-L-altropyranose hydrolase (pseG, K15897).
Step 5: 2,4-Bis(acetamido)-2,4,6-trideoxy-beta-L-altropyranose <=> Pseudaminic acid. Reaction R09841: 2,4-Bis(acetamido)-2,4,6-trideoxy-beta-L-altropyranose + Phosphoenolpyruvate + H2O <=> Pseudaminic acid + Orthophosphate [EC 2.5.1.97]. Catalysed by pseudaminic acid synthase (pseI, neuB3, K15898).
Step 6: Pseudaminic acid <=> CMP-pseudaminic acid. Reaction R09843: Pseudaminic acid + CTP <=> CMP-pseudaminic acid + Diphosphate [EC 2.7.7.81]. Catalysed by pseudaminic acid cytidylyltransferase (pseF, K15899).

Mycolic acid biosynthesis, meromycolic acid + alpha-carboxyacyl-CoA + trehalose => TMM => TDM/mAGP/GMM (module M00887):
Step 1: Very-long-chain acyl-CoA <=> Very-long-chain alpha-carboxyacyl-CoA. Reaction R13256: ATP + Very-long-chain acyl-CoA + HCO3- <=> ADP + Orthophosphate + Very-long-chain alpha-carboxyacyl-CoA [EC 6.4.1.-]. Catalysed by acetyl-CoA/propionyl-CoA/long-chain acyl-CoA carboxylase, biotin carboxylase, biotin carboxyl carrier protein (bccA, pccA, K11263); long-chain acyl-CoA carboxylase carboxyl transferase subunit (accD4, K27093); propionyl-CoA/long-chain acyl-CoA carboxylase carboxyl transferase subunit (accD5, K27094); acyl-CoA carboxylase epsilon subunit (accE5, accE, K27095).
Step 2: New starting compound: Meromycolic acid <=> Meromycoloyl-[acp Pks13]. Reaction R13274: ATP + Meromycolic acid + Acyl-carrier protein <=> AMP + Diphosphate + Meromycoloyl-[acp Pks13] [EC 6.2.1.-]. Catalysed by fatty acyl-AMP ligase FadD32 (fadD32, K12428).
Step 3: Meromycoloyl-[acp Pks13] + Very-long-chain alpha-carboxyacyl-CoA + alpha,alpha-Trehalose <=> Trehalose mycolic-beta-ketoester. Reaction R13275: Meromycoloyl-[acp] + Very-long-chain alpha-carboxyacyl-CoA + alpha,alpha-Trehalose <=> Trehalose mycolic-beta-ketoester + CoA + CO2 + Acyl-carrier protein. Catalysed by polyketide synthase 13 (pks13, K12437).
Step 4: Trehalose mycolic-beta-ketoester <=> Trehalose monomycolate. Reaction R13276: Trehalose monomycolate + NADP+ <=> Trehalose mycolic-beta-ketoester + NADPH + H+. Catalysed by mycolic acid reductase (cmrA, K27306).
Step 5: Trehalose monomycolate <=> Trehalose dimycolate. Reaction R13277: 2 Trehalose monomycolate <=> alpha,alpha-Trehalose + Trehalose dimycolate [EC 2.3.1.122]. Catalysed by diacylglycerol O-acyltransferase / trehalose O-mycolyltransferase / mycolyltransferase Ag85 (fbp, K18851).
Step 6: From the product of step 4: Trehalose monomycolate <=> mAGP. Reaction R13278: Trehalose monomycolate + AGP <=> alpha,alpha-Trehalose + mAGP [EC 2.3.1.-]. Catalysed by diacylglycerol O-acyltransferase / trehalose O-mycolyltransferase / mycolyltransferase Ag85 (fbp, K18851).
Step 7: From the product of step 4: Trehalose monomycolate + D-Glucose <=> Glucose monomycolate. Reaction R13280: Trehalose monomycolate + D-Glucose <=> alpha,alpha-Trehalose + Glucose monomycolate [EC 2.3.1.-]. Catalysed by diacylglycerol O-acyltransferase / trehalose O-mycolyltransferase / mycolyltransferase Ag85 (fbp, K18851).

Tryptophan biosynthesis, chorismate => tryptophan (module M00023):
Step 1: Chorismate <=> Anthranilate. Reaction R00985: Chorismate + Ammonia <=> Anthranilate + Pyruvate + H2O [EC 4.1.3.27]. Catalysed by anthranilate synthase / indole-3-glycerol phosphate synthase (TRP3, K01656); anthranilate synthase component I (trpE, K01657); anthranilate synthase component II (trpG, K01658); anthranilate synthase/phosphoribosyltransferase (trpGD, K13497); anthranilate synthase / indole-3-glycerol phosphate synthase / phosphoribosylanthranilate isomerase (TRP1, K13501); anthranilate synthase (trpEG, K13503). Alternatively: Reaction R00986: Chorismate + L-Glutamine <=> Anthranilate + Pyruvate + L-Glutamate [EC 4.1.3.27]. Catalysed by anthranilate synthase / indole-3-glycerol phosphate synthase (TRP3, K01656); anthranilate synthase component I (trpE, K01657); anthranilate synthase component II (trpG, K01658); anthranilate synthase/phosphoribosyltransferase (trpGD, K13497); anthranilate synthase / indole-3-glycerol phosphate synthase / phosphoribosylanthranilate isomerase (TRP1, K13501); anthranilate synthase (trpEG, K13503).
Step 2: Anthranilate <=> N-(5-Phospho-D-ribosyl)anthranilate. Reaction R01073: N-(5-Phospho-D-ribosyl)anthranilate + Diphosphate <=> Anthranilate + 5-Phospho-alpha-D-ribose 1-diphosphate [EC 2.4.2.18]. Catalysed by anthranilate phosphoribosyltransferase (trpD, K00766); anthranilate synthase/phosphoribosyltransferase (trpGD, K13497).
Step 3: Reaction R03509: N-(5-Phospho-D-ribosyl)anthranilate <=> 1-(2-Carboxyphenylamino)-1-deoxy-D-ribulose 5-phosphate [EC 5.3.1.24]. Catalysed by phosphoribosylanthranilate isomerase (trpF, K01817); indole-3-glycerol phosphate synthase / phosphoribosylanthranilate isomerase (trpCF, K13498); anthranilate synthase / indole-3-glycerol phosphate synthase / phosphoribosylanthranilate isomerase (TRP1, K13501); phosphoribosyl isomerase A (priA, K24017).
Step 4: 1-(2-Carboxyphenylamino)-1-deoxy-D-ribulose 5-phosphate <=> Indoleglycerol phosphate. Reaction R03508: 1-(2-Carboxyphenylamino)-1-deoxy-D-ribulose 5-phosphate <=> Indoleglycerol phosphate + CO2 + H2O [EC 4.1.1.48]. Catalysed by indole-3-glycerol phosphate synthase (trpC, K01609); anthranilate synthase / indole-3-glycerol phosphate synthase (TRP3, K01656); indole-3-glycerol phosphate synthase / phosphoribosylanthranilate isomerase (trpCF, K13498); anthranilate synthase / indole-3-glycerol phosphate synthase / phosphoribosylanthranilate isomerase (TRP1, K13501).
Step 5: Indoleglycerol phosphate <=> L-Tryptophan. Reaction R02722: L-Serine + Indoleglycerol phosphate <=> L-Tryptophan + D-Glyceraldehyde 3-phosphate + H2O [EC 4.2.1.20]. Catalysed by tryptophan synthase (TRP, K01694); tryptophan synthase alpha chain (trpA, K01695); tryptophan synthase beta chain (trpB, K01696); tryptophan synthase beta chain (trpB, K06001).

Coenzyme M biosynthesis (module M00358):
Step 1: Phosphoenolpyruvate <=> (2R)-O-Phospho-3-sulfolactate. Reaction R07476: (2R)-O-Phospho-3-sulfolactate <=> Sulfite + Phosphoenolpyruvate [EC 4.4.1.19]. Catalysed by phosphosulfolactate synthase (comA, K08097).
Step 2: (2R)-O-Phospho-3-sulfolactate <=> (2R)-3-Sulfolactate. Reaction R05789: (2R)-O-Phospho-3-sulfolactate + H2O <=> (2R)-3-Sulfolactate + Orthophosphate [EC 3.1.3.71]. Catalysed by 2-phosphosulfolactate phosphatase (comB, K05979).
Step 3: (2R)-3-Sulfolactate <=> 3-Sulfopyruvate. Reaction R07136: (2R)-3-Sulfolactate + NAD+ <=> 3-Sulfopyruvate + NADH + H+ [EC 1.1.1.337, 1.1.1.37]. Catalysed by malate dehydrogenase (mdh, K00024); malate dehydrogenase (MDH1, K00025); malate dehydrogenase (MDH2, K00026); L-2-hydroxycarboxylate dehydrogenase (NAD+) (comC, K05884).
Step 4: 3-Sulfopyruvate <=> Sulfoacetaldehyde. Reaction R05774: 3-Sulfopyruvate <=> Sulfoacetaldehyde + CO2 [EC 4.1.1.79]. Catalysed by sulfopyruvate decarboxylase subunit alpha (comD, K06034); sulfopyruvate decarboxylase subunit beta (comE, K13039); sulfopyruvate decarboxylase (comDE, K24393).
Step 5: Sulfoacetaldehyde <=> Coenzyme M. Reaction R09153: [Protein]-S-sulfanyl-L-cysteine + Sulfoacetaldehyde + 4 Reduced ferredoxin + 4 H+ <=> [Protein]-L-cysteine + Coenzyme M + 4 Oxidized ferredoxin [EC 2.8.1.17]. Catalysed by sulfoacetaldehyde sulfurtransferase (comF, K28715).

Ornithine biosynthesis, glutamate => ornithine (module M00028):
Step 1: L-Glutamate <=> N-Acetyl-L-glutamate. Reaction R00259 (ARG2, argA, argJ, NAGS, argHA, argAB, N-acetylglutamate synthase, argO, bifunctional N-acetylglutamate synthase/kinase), as in step 1 of module M00845.
Step 2: N-Acetyl-L-glutamate <=> N-Acetyl-L-glutamate 5-phosphate. Reaction R02649 (argB, ARG56, bifunctional N-acetylglutamate synthase/kinase), as in step 2 of module M00845.
Step 3: N-Acetyl-L-glutamate 5-phosphate <=> N-Acetyl-L-glutamate 5-semialdehyde. Reaction R03443 (argC, ARG56), as in step 3 of module M00845.
Step 4: N-Acetyl-L-glutamate 5-semialdehyde <=> N-Acetylornithine. Reaction R02283 (argD), as in step 4 of module M00845.
Step 5: N-Acetylornithine <=> L-Ornithine. Reaction R00669: N-Acetylornithine + H2O <=> Acetate + L-Ornithine [EC 3.5.1.14, 3.5.1.16]. Catalysed by acetylornithine deacetylase (argE, K01438); aminoacylase (ACY1, K14677). Alternatively: Reaction R02282: N-Acetylornithine + L-Glutamate <=> L-Ornithine + N-Acetyl-L-glutamate [EC 2.3.1.35]. Catalysed by glutamate N-acetyltransferase / amino-acid N-acetyltransferase (argJ, K00620).

Urea cycle (module M00029):
Step 1: Ammonia <=> Carbamoyl phosphate. Reaction R00149: 2 ATP + Ammonia + CO2 + H2O <=> 2 ADP + Orthophosphate + Carbamoyl phosphate [EC 6.3.4.16]. Catalysed by carbamoyl-phosphate synthase (ammonia) (CPS1, K01948).
Step 2: Carbamoyl phosphate + L-Ornithine <=> L-Citrulline. Reaction R01398 (OTC), as in step 3 of module M00978.
Step 3: L-Citrulline + L-Aspartate <=> N-(L-Arginino)succinate. Reaction R01954 (argG), as in step 7 of module M00845.
Step 4: N-(L-Arginino)succinate <=> L-Arginine + Fumarate. Reaction R01086 (argH, argHA), as in step 8 of module M00845.
Step 5: L-Arginine <=> L-Ornithine + Urea. Reaction R00551: L-Arginine + H2O <=> L-Ornithine + Urea [EC 3.5.3.1]. Catalysed by arginase (rocF, arg, K01476).

Lysine biosynthesis, mediated by LysW, 2-aminoadipate => lysine (module M00031):
Step 1: L-2-Aminoadipate <=> LysW-gamma-L-alpha-aminoadipate. Reaction R09775: L-2-Aminoadipate + alpha-Aminoadipate carrier protein LysW + ATP <=> LysW-gamma-L-alpha-aminoadipate + ADP + Orthophosphate [EC 6.3.2.43]. Catalysed by [lysine-biosynthesis-protein LysW]---L-2-aminoadipate ligase (lysX, K05827); alpha-aminoadipate-LysW ligase/glutamate-LysW ligase (K25032).
Step 2: LysW-gamma-L-alpha-aminoadipate <=> LysW-gamma-L-alpha-aminoadipyl 6-phosphate. Reaction R09776: LysW-gamma-L-alpha-aminoadipate + ATP <=> LysW-gamma-L-alpha-aminoadipyl 6-phosphate + ADP [EC 2.7.2.17]. Catalysed by [amino group carrier protein]-L-2-aminoadipate/L-glutamate 6-kinase (lysZ, argB, K05828).
Step 3: LysW-gamma-L-alpha-aminoadipyl 6-phosphate <=> LysW-gamma-L-alpha-aminoadipate 6-semialdehyde. Reaction R09777: LysW-gamma-L-alpha-aminoadipyl 6-phosphate + NADPH + H+ <=> LysW-gamma-L-alpha-aminoadipate 6-semialdehyde + NADP+ + Orthophosphate [EC 1.2.1.103]. Catalysed by [amino group carrier protein]-6-phospho-L-2-aminoadipate/5-phospho-L-glutamate reductase (lysY, argC, K05829).
Step 4: LysW-gamma-L-alpha-aminoadipate 6-semialdehyde <=> LysW-gamma-L-lysine. Reaction R09778: LysW-gamma-L-alpha-aminoadipate 6-semialdehyde + L-Glutamate <=> LysW-gamma-L-lysine + 2-Oxoglutarate [EC 2.6.1.118]. Catalysed by [amino-group carrier protein]-gamma-(L-lysyl/L-ornithyl)-L-glutamate aminotransferase (lysJ, argD, K05830).
Step 5: LysW-gamma-L-lysine <=> L-Lysine. Reaction R09779: LysW-gamma-L-lysine + H2O <=> L-Lysine + alpha-Aminoadipate carrier protein LysW [EC 3.5.1.130]. Catalysed by [amino group carrier protein]-lysine/ornithine hydrolase (lysK, argE, K05831).

Non-phosphorylative Entner-Doudoroff pathway, gluconate/galactonate => glycerate (module M00309):
Step 1: D-Gluconic acid <=> 2-Dehydro-3-deoxy-D-gluconate. Reaction R01538 (gnaD), as in step 1 of module M00633.
Step 2: Reaction R08570: 2-Dehydro-3-deoxy-D-gluconate <=> D-Glyceraldehyde + Pyruvate [EC 4.1.2.51, 4.1.2.55]. Catalysed by 2-dehydro-3-deoxy-phosphogluconate/2-dehydro-3-deoxy-6-phosphogalactonate aldolase (kdpgA, K11395); 2-dehydro-3-deoxy-D-gluconate aldolase (kdgA, K18127).
Step 3: New starting compound: D-Galactonate <=> 2-Dehydro-3-deoxy-D-galactonate. Reaction R03033 (dgoD, gnaD), as in step 4 of module M00633.
Step 4: 2-Dehydro-3-deoxy-D-galactonate <=> D-Glyceraldehyde + Pyruvate. Reaction R10616: 2-Dehydro-3-deoxy-D-galactonate <=> Pyruvate + D-Glyceraldehyde [EC 4.1.2.51, 4.1.2.55]. Catalysed by 2-dehydro-3-deoxy-phosphogluconate/2-dehydro-3-deoxy-6-phosphogalactonate aldolase (kdpgA, K11395); 2-dehydro-3-deoxy-D-gluconate aldolase (kdgA, K18127).
Step 5: D-Glyceraldehyde <=> D-Glycerate. Reaction R10324: D-Glyceraldehyde + H2O + Acceptor <=> D-Glycerate + Reduced acceptor [EC 1.2.99.8]. Catalysed by glyceraldehyde dehydrogenase large subunit (cutA, K18020); glyceraldehyde dehydrogenase medium subunit (cutB, K18021); glyceraldehyde dehydrogenase small subunit (cutC, K18022). Alternatively: Reaction R10615: D-Glyceraldehyde + NADP+ + H2O <=> D-Glycerate + NADPH + H+ [EC 1.2.1.89]. Catalysed by D-glyceraldehyde dehydrogenase (NADP+) (gadh, K18128). Alternatively: Reaction R08571: D-Glyceraldehyde + H2O + Oxidized ferredoxin <=> D-Glycerate + H+ + Reduced ferredoxin [EC 1.2.7.5]. Catalysed by aldehyde:ferredoxin oxidoreductase (aor, K03738).

Ectoine biosynthesis, aspartate => ectoine (module M00033):
Step 1: L-Aspartate <=> 4-Phospho-L-aspartate. Reaction R00480 (lysC, thrA, metL, lysAC), as in step 1 of module M00525.
Step 2: 4-Phospho-L-aspartate <=> L-Aspartate 4-semialdehyde. Reaction R02291 (asd), as in step 2 of module M00525.
Step 3: L-Aspartate 4-semialdehyde <=> L-2,4-Diaminobutanoate. Reaction R06977: L-Glutamate + L-Aspartate 4-semialdehyde <=> 2-Oxoglutarate + L-2,4-Diaminobutanoate [EC 2.6.1.76]. Catalysed by diaminobutyrate-2-oxoglutarate transaminase (ectB, dat, K00836); L-2,4-diaminobutyrate transaminase (doeD, K15785).
Step 4: L-2,4-Diaminobutanoate <=> N(gamma)-Acetyldiaminobutyrate. Reaction R06978: L-2,4-Diaminobutanoate + Acetyl-CoA <=> N(gamma)-Acetyldiaminobutyrate + CoA [EC 2.3.1.178]. Catalysed by L-2,4-diaminobutyric acid acetyltransferase (ectA, K06718).
Step 5: N(gamma)-Acetyldiaminobutyrate <=> Ectoine. Reaction R06979: N(gamma)-Acetyldiaminobutyrate <=> H2O + Ectoine [EC 4.2.1.108]. Catalysed by L-ectoine synthase (ectC, K06720).

Glucuronate degradation, glucuronate => pyruvate + glyceraldehyde-3P (module M00061):
Step 1: Reaction R01482: D-Glucuronate <=> D-Fructuronate [EC 5.3.1.12]. Catalysed by glucuronate isomerase (uxaC, K01812).
Step 2: D-Fructuronate <=> D-Mannonate. Reaction R02454: D-Mannonate + NAD+ <=> D-Fructuronate + NADH + H+ [EC 1.1.1.57]. Catalysed by fructuronate reductase (uxuB, K00040).
Step 3: D-Mannonate <=> 2-Dehydro-3-deoxy-D-gluconate. Reaction R05606: D-Mannonate <=> 2-Dehydro-3-deoxy-D-gluconate + H2O [EC 4.2.1.8]. Catalysed by mannonate dehydratase (uxuA, K01686); mannonate dehydratase (rspA, manD, K08323).
Step 4: 2-Dehydro-3-deoxy-D-gluconate <=> 2-Dehydro-3-deoxy-6-phospho-D-gluconate. Reaction R01541 (kdgK, sskdgK, kdgK1_2), as in step 2 of module M00633.
Step 5: 2-Dehydro-3-deoxy-6-phospho-D-gluconate <=> Pyruvate + D-Glyceraldehyde 3-phosphate. Reaction R05605 (eda, kdpgA, dgaF, kdgA), as in step 3 of module M00633.

ADP-LDmanHep biosynthesis, sedoheptulose-7P => ADP-LDmanHep (module M00064):
Step 1: Reaction R05645: Sedoheptulose 7-phosphate <=> D-glycero-beta-D-manno-Heptose 7-phosphate [EC 5.3.1.28]. Catalysed by D-sedoheptulose 7-phosphate isomerase (gmhA, lpcA, K03271).
Step 2: D-glycero-beta-D-manno-Heptose 7-phosphate <=> D-glycero-beta-D-manno-Heptose 1,7-bisphosphate. Reaction R05646: ATP + D-glycero-beta-D-manno-Heptose 7-phosphate <=> ADP + D-glycero-beta-D-manno-Heptose 1,7-bisphosphate [EC 2.7.1.167]. Catalysed by D-beta-D-heptose 7-phosphate kinase / D-beta-D-heptose 1-phosphate adenosyltransferase (gmhC, hldE, K03272); D-glycero-beta-D-manno-heptose-7-phosphate kinase (rfaE1, K21344).
Step 3: D-glycero-beta-D-manno-Heptose 1,7-bisphosphate <=> D-glycero-beta-D-manno-Heptose 1-phosphate. Reaction R05647: D-glycero-beta-D-manno-Heptose 1,7-bisphosphate + H2O <=> D-glycero-beta-D-manno-Heptose 1-phosphate + Orthophosphate [EC 3.1.3.82]. Catalysed by D-glycero-D-manno-heptose 1,7-bisphosphate phosphatase (gmhB, K03273).
Step 4: D-glycero-beta-D-manno-Heptose 1-phosphate <=> ADP-D-glycero-beta-D-manno-heptose. Reaction R05644: ATP + D-glycero-beta-D-manno-Heptose 1-phosphate <=> Diphosphate + ADP-D-glycero-beta-D-manno-heptose [EC 2.7.7.70]. Catalysed by D-beta-D-heptose 7-phosphate kinase / D-beta-D-heptose 1-phosphate adenosyltransferase (gmhC, hldE, K03272); D-glycero-beta-D-manno-heptose 1-phosphate adenylyltransferase (rfaE2, K21345).
Step 5: Reaction R05176: ADP-D-glycero-beta-D-manno-heptose <=> ADP-L-glycero-beta-D-manno-heptose [EC 5.1.3.20]. Catalysed by ADP-L-glycero-D-manno-heptose 6-epimerase (gmhD, rfaD, K03274).

Flavanone biosynthesis, phenylalanine => naringenin (module M00137):
Step 1: L-Phenylalanine <=> trans-Cinnamate. Reaction R00697 (PAL, PTAL), as in step 1 of module M00039.
Step 2: trans-Cinnamate <=> 4-Coumarate. Reaction R02253 (CYP73A), as in step 2 of module M00039.
Step 3: 4-Coumarate <=> p-Coumaroyl-CoA. Reaction R01616 (4-coumarate--CoA ligase), as in step 4 of module M00039.
Step 4: p-Coumaroyl-CoA <=> Naringenin chalcone. Reaction R01613: p-Coumaroyl-CoA + 3 Malonyl-CoA <=> Naringenin chalcone + 4 CoA + 3 CO2 [EC 2.3.1.74]. Catalysed by chalcone synthase (CHS, K00660).
Step 5: Naringenin chalcone <=> Naringenin. Reaction R02446: Naringenin <=> Naringenin chalcone [EC 5.5.1.6]. Catalysed by chalcone isomerase (K01859).

Tyrosine degradation, tyrosine => homogentisate (module M00044):
Step 1: L-Tyrosine <=> 3-(4-Hydroxyphenyl)pyruvate. Reaction R00734: L-Tyrosine + 2-Oxoglutarate <=> 3-(4-Hydroxyphenyl)pyruvate + L-Glutamate [EC 2.6.1.1, 2.6.1.5, 2.6.1.57, 2.6.1.9]. Catalysed by aspartate aminotransferase, chloroplastic (ASP5, K00811); aspartate aminotransferase (aspB, K00812); aspartate aminotransferase (aspC, K00813); tyrosine aminotransferase (TAT, K00815); histidinol-phosphate aminotransferase (hisC, K00817); aromatic-amino-acid transaminase (tyrB, K00832); aromatic amino acid aminotransferase I / 2-aminoadipate transaminase (ARO8, K00838); aromatic amino acid aminotransferase II (ARO9, K05821); aspartate aminotransferase (yhdR, K11358); aspartate aminotransferase, cytoplasmic (GOT1, AAT2, K14454); aspartate aminotransferase, mitochondrial (GOT2, K14455); bifunctional aspartate aminotransferase and glutamate/aspartate-prephenate aminotransferase (PAT, AAT, K15849). Alternatively: Reaction R00729: L-Tyrosine + H2O + Oxygen <=> 3-(4-Hydroxyphenyl)pyruvate + Ammonia + Hydrogen peroxide [EC 1.4.3.2]. Catalysed by L-amino-acid oxidase (IL4I1, K03334).
Step 2: 3-(4-Hydroxyphenyl)pyruvate <=> Homogentisate. Reaction R02521: 3-(4-Hydroxyphenyl)pyruvate + Oxygen <=> Homogentisate + CO2 [EC 1.13.11.27]. Catalysed by 4-hydroxyphenylpyruvate dioxygenase (HPD, hppD, K00457).
Step 3: Homogentisate <=> 4-Maleylacetoacetate. Reaction R02519: Homogentisate + Oxygen <=> 4-Maleylacetoacetate [EC 1.13.11.5]. Catalysed by homogentisate 1,2-dioxygenase (HGD, hmgA, K00451).
Step 4: Reaction R03181: 4-Maleylacetoacetate <=> 4-Fumarylacetoacetate [EC 5.2.1.2]. Catalysed by maleylacetoacetate isomerase (maiA, GSTZ1, K01800).
Step 5: 4-Fumarylacetoacetate <=> Acetoacetate + Fumarate. Reaction R01364: Acetoacetate + Fumarate <=> 4-Fumarylacetoacetate + H2O [EC 3.7.1.2]. Catalysed by fumarylacetoacetase (FAH, fahA, K01555); fumarylacetoacetate (FAA) hydrolase (faaH, K16171).

NAD biosynthesis, aspartate => quinolinate => NAD (module M00115):
Step 1: L-Aspartate <=> Iminoaspartate. Reaction R00481: L-Aspartate + Oxygen <=> Iminoaspartate + Hydrogen peroxide [EC 1.4.3.16]. Catalysed by L-aspartate oxidase (nadB, K00278). Alternatively: Reaction R07410: L-Aspartate + NAD+ <=> Iminoaspartate + NADH + H+ [EC 1.4.1.21, 1.4.1.29, 1.4.1.-]. Catalysed by aspartate dehydrogenase (nadX, ASPDH, K06989); iminosuccinate reductase (bhcD, K28178). Alternatively: Reaction R07407: L-Aspartate + NADP+ <=> Iminoaspartate + NADPH + H+ [EC 1.4.1.21]. Catalysed by aspartate dehydrogenase (nadX, ASPDH, K06989).
Step 2: Iminoaspartate <=> Quinolinate. Reaction R04292: Quinolinate + 2 H2O + Orthophosphate <=> Iminoaspartate + Glycerone phosphate [EC 2.5.1.72]. Catalysed by quinolinate synthase (nadA, K03517).
Step 3: Quinolinate <=> Nicotinate D-ribonucleotide. Reaction R03348 (nadC), as in step 7 of module M00912.
Step 4: Nicotinate D-ribonucleotide <=> Deamino-NAD+. Reaction R03005 (nadM, nadD, NMNAT, nadR, POF1), as in step 8 of module M00912.
Step 5: Deamino-NAD+ <=> NAD+. Reaction R00189 (nadE), as in step 9 of module M00912. Alternatively: Reaction R00257 (NADSYN1), as in step 9 of module M00912.

Pantothenate biosynthesis, valine/L-aspartate => pantothenate (module M00119):
Step 1: L-Valine <=> 3-Methyl-2-oxobutanoic acid. Reaction R01214 (ilvE), as in step 5 of module M00019.
Step 2: 3-Methyl-2-oxobutanoic acid <=> 2-Dehydropantoate. Reaction R01226 (panB), as in step 1 of module M00914.
Step 3: 2-Dehydropantoate <=> (R)-Pantoate. Reaction R02472 (panE, panG), as in step 2 of module M00914.
Step 4: New starting compound: L-Aspartate <=> beta-Alanine. Reaction R00489: L-Aspartate <=> beta-Alanine + CO2 [EC 4.1.1.11, 4.1.1.15]. Catalysed by aspartate 1-decarboxylase (panD, K01579); glutamate decarboxylase (gadB, gadA, K01580); tyrosine decarboxylase / aspartate 1-decarboxylase (mfnA, adc, K18933); sulfinoalanine decarboxylase / aspartate 1-decarboxylase (GADL1, CSAD, K18966); aspartate 1-decarboxylase (panP, K24264).
Step 5: (R)-Pantoate + beta-Alanine <=> Pantothenate. Reaction R02473: ATP + (R)-Pantoate + beta-Alanine <=> AMP + Diphosphate + Pantothenate [EC 6.3.2.1]. Catalysed by pantoate--beta-alanine ligase (panC, K01918); pantoate ligase / CMP/dCMP kinase (panC-cmk, K13799).

Cyanogenic glycoside biosynthesis, tyrosine => dhurrin (module M00369):
Step 1: L-Tyrosine <=> N-Hydroxy-L-tyrosine. Reaction R00730: L-Tyrosine + Oxygen + [Reduced NADPH---hemoprotein reductase] <=> N-Hydroxy-L-tyrosine + [Oxidized NADPH---hemoprotein reductase] + H2O [EC 1.14.14.36]. Catalysed by tyrosine N-monooxygenase (CYP79A1, K13027).
Step 2: N-Hydroxy-L-tyrosine <=> N,N-Dihydroxy-L-tyrosine. Reaction R04460: N-Hydroxy-L-tyrosine + Oxygen + [Reduced NADPH---hemoprotein reductase] <=> N,N-Dihydroxy-L-tyrosine + [Oxidized NADPH---hemoprotein reductase] + H2O [EC 1.14.14.36]. Catalysed by tyrosine N-monooxygenase (CYP79A1, K13027).
Step 3: N,N-Dihydroxy-L-tyrosine <=> (E)-4-Hydroxyphenylacetaldoxime. Reaction R07190: N,N-Dihydroxy-L-tyrosine <=> (E)-4-Hydroxyphenylacetaldehyde oxime + CO2 + H2O [EC 1.14.14.36]. Catalysed by tyrosine N-monooxygenase (CYP79A1, K13027).
Step 4: (E)-4-Hydroxyphenylacetaldoxime <=> (S)-4-Hydroxymandelonitrile. Reaction R05728: (E)-4-Hydroxyphenylacetaldehyde oxime + [Reduced NADPH---hemoprotein reductase] + Oxygen <=> (S)-4-Hydroxymandelonitrile + [Oxidized NADPH---hemoprotein reductase] + 2 H2O [EC 1.14.14.37]. Catalysed by 4-hydroxyphenylacetaldehyde oxime monooxygenase (CYP71E1, K13029).
Step 5: (S)-4-Hydroxymandelonitrile <=> Dhurrin. Reaction R04296: UDP-glucose + (S)-4-Hydroxymandelonitrile <=> UDP + Dhurrin [EC 2.4.1.85]. Catalysed by cyanohydrin beta-glucosyltransferase (UGT85B1, K13030).

Malonate semialdehyde pathway, propanoyl-CoA => acetyl-CoA (module M00013):
Step 1: Propanoyl-CoA <=> Propenoyl-CoA. Reaction R04432: Electron-transferring flavoprotein + Propanoyl-CoA <=> Reduced electron-transferring flavoprotein + Propenoyl-CoA [EC 1.3.8.1]. Catalysed by butyryl-CoA dehydrogenase (ACADS, bcd, K00248). Alternatively: Reaction R12356: Propanoyl-CoA + Oxygen <=> Propenoyl-CoA + Hydrogen peroxide [EC 1.3.3.6]. Catalysed by acyl-CoA oxidase (ACOX1_3, POX1, K00232).
Step 2: Propenoyl-CoA <=> 3-Hydroxypropionyl-CoA. Reaction R03045 (paaF, fadJ, fadB, ECHS1, EHHADH, HADHA, acrylyl-CoA reductase (NADPH) / 3-hydroxypropionyl-CoA dehydratase / 3-hydroxypropionyl-CoA synthetase, FOX2, 3-hydroxypropionyl-coenzyme A dehydratase), as in step 5 of module M00376.
Step 3: 3-Hydroxypropionyl-CoA <=> 3-Hydroxypropanoate. Reaction R03158: 3-Hydroxypropanoate + CoA <=> 3-Hydroxypropionyl-CoA + H2O [EC 3.1.2.4]. Catalysed by 3-hydroxyisobutyryl-CoA hydrolase (HIBCH, K05605).
Step 4: 3-Hydroxypropanoate <=> 3-Oxopropanoate. Reaction R01608: 3-Hydroxypropanoate + NAD+ <=> 3-Oxopropanoate + NADH + H+ [EC 1.1.1.59]. Catalysed by 3-hydroxyisobutyrate/3-hydroxypropionate dehydrogenase (HPD1, K23146).
Step 5: 3-Oxopropanoate <=> Acetyl-CoA. Reaction R00705: 3-Oxopropanoate + CoA + NAD+ <=> Acetyl-CoA + CO2 + NADH + H+ [EC 1.2.1.18, 1.2.1.27]. Catalysed by malonate-semialdehyde dehydrogenase (acetylating) / methylmalonate-semialdehyde dehydrogenase (mmsA, iolA, K00140). Alternatively: Reaction R00706: 3-Oxopropanoate + CoA + NADP+ <=> Acetyl-CoA + CO2 + NADPH + H+ [EC 1.2.1.18]. Catalysed by malonate-semialdehyde dehydrogenase (acetylating) / methylmalonate-semialdehyde dehydrogenase (mmsA, iolA, K00140).

Threonine biosynthesis, aspartate => homoserine => threonine (module M00018):
Step 1: L-Aspartate <=> 4-Phospho-L-aspartate. Reaction R00480 (lysC, thrA, metL, lysAC), as in step 1 of module M00525.
Step 2: 4-Phospho-L-aspartate <=> L-Aspartate 4-semialdehyde. Reaction R02291 (asd), as in step 2 of module M00525.
Step 3: L-Aspartate 4-semialdehyde <=> L-Homoserine. Reaction R01773 (hom, thrA, metL), as in step 3 of module M00017. Alternatively: Reaction R01775 (hom, thrA, metL), as in step 3 of module M00017.
Step 4: L-Homoserine <=> O-Phospho-L-homoserine. Reaction R01771 (thrB, thrH, thrB2), as in step 6 of module M00017.
Step 5: O-Phospho-L-homoserine <=> L-Threonine. Reaction R01466: O-Phospho-L-homoserine + H2O <=> L-Threonine + Orthophosphate [EC 4.2.3.1]. Catalysed by threonine synthase (thrC, K01733).

Coenzyme A biosynthesis, pantothenate => CoA (module M00120):
Step 1: Pantothenate <=> D-4'-Phosphopantothenate. Reaction R03018: ATP + Pantothenate <=> ADP + D-4'-Phosphopantothenate [EC 2.7.1.33]. Catalysed by type I pantothenate kinase (coaA, K00867); biotin---[acetyl-CoA-carboxylase] ligase / type III pantothenate kinase (birA-coaX, K01947); type III pantothenate kinase (coaX, K03525); type II pantothenate kinase (PANK1_2_3, CAB1, K09680).
Step 2: D-4'-Phosphopantothenate <=> (R)-4'-Phosphopantothenoyl-L-cysteine. Reaction R04230: ATP + D-4'-Phosphopantothenate + L-Cysteine <=> AMP + Diphosphate + (R)-4'-Phosphopantothenoyl-L-cysteine [EC 6.3.2.51]. Catalysed by phosphopantothenate---cysteine ligase (ATP) (PPCS, COAB, K01922). Alternatively: Reaction R04231 (coaBC, coaB), as in step 5 of module M00914.
